CDP-1,2-dioctadecanoylglycerol (cpd15421) in ModelSEED biochemistry

formula C48H87N3O15P2, charge -2, mass 1007.0; SMILES CCCCCCCCCCCCCCCCCC(=O)OC[C@H](COP(=O)([O-])OP(=O)([O-])OC[C@H]1O[C@@H](n2ccc(N)nc2=O)[C@H](O)[C@@H]1O)OC(=O)CCCCCCCCCCCCCCCCC; InChIKey PDCWLWQTNQCGRI-IGIWICMZSA-L

MetaCyc CPD-12814; BiGG cdpdodecg

Formed in:
- CTP + 1,2-dioctadecanoyl-sn-glycerol 3-phosphate <=> PPi + CDP-1,2-dioctadecanoylglycerol (rxn08311, EC 2.7.7.41)
- CTP + H+ + distearoyl phosphatidate <=> PPi + CDP-1,2-dioctadecanoylglycerol (rxn36659, EC 2.7.7.41)
Consumed in:
- H2O + CDP-1,2-dioctadecanoylglycerol <=> CMP + H+ + 1,2-dioctadecanoyl-sn-glycerol 3-phosphate (rxn08204, EC 3.6.1.26)
- Glycerol-3-phosphate + CDP-1,2-dioctadecanoylglycerol <=> CMP + Phosphatidylglycerophosphate dioctadecanoyl (rxn09113, EC 2.7.8.5)
- L-Serine + CDP-1,2-dioctadecanoylglycerol <=> CMP + 2 H+ + phosphatidylserine dioctadecanoyl (rxn09210, EC 2.7.8.8)
- Glycerol-3-phosphate + CDP-1,2-dioctadecanoylglycerol <=> CMP + H+ + phosphatidylglycerophosphate (dioctadecanoyl, n-C18:0) (rxn36951, EC 2.7.8.5)
- L-Serine + CDP-1,2-dioctadecanoylglycerol <=> CMP + H+ + phosphatidylserine (dioctadecanoyl, n-C18:0) (rxn37004, EC 2.7.8.8)